enabled by STE20 Scer
GO-CAM causal activity model. Organism: Saccharomyces cerevisiae S288C.
Gene products: STE11, STE20

Activities:
1. MAP kinase kinase kinase kinase activity, enabled by STE20 [direct assay: PMID 7608157]
   input: STE11 [PMID 7608157]
   part of: MAPK cascade [PMID 7608157]